MAGI2 (membrane associated guanylate kinase, WW and PDZ domain containing 2)
Signalling relations curated in SPIKE. Organism: Homo sapiens.

Interacts with: AMOTL1 (Y2H) [PMID 17145710]; PTEN [PMID 10760291]; PLXNB3 (Y2H) [PMID 17145710]; POLR2A (Y2H) [PMID 17145710]; POLR2B (Y2H) [PMID 17145710]; ADRB1 (Y2H) [PMID 11526121, 17145710]; RAPGEF2 (IP) [PMID 10548487]; TGFA [PMID 15652357]